Text mining of the figure suggests these Homo sapiens genes: SOCS3, GNAI2, PTEN, ARF4, BMF, STAT3

Caption: The main targets of miR-221/222 involved in ovarian cancer. Overexpression of miR-222 inhibits SOCS3 in progression of EOC, and downregulation of SOCS3 increased expression of STAT3 activation, inducing activation of JAK/STAT pathway, which increased M2 macrophages and promoted angiogenesis in tumor microenvironment. Upregulated miR-222 inhibits GNAI2 expression, which inhibited AKT phosphorylation to reduce the proliferation of ovarian cancer cells.
Paper: Role of miR-221/222 in Tumor Development and the Underlying Mechanism. Qian Song, et al. J Oncol. 2019;2019:7252013. PMC6942871, F6
Pathway figure: The main targets of miR-221/222 involved in ovarian cancer
